Operon: yhdW to fluC operon
Species: Bacillus subtilis 168
Database: SubtiWiki

Genes in order:
1. yhdW (BSU_09620): unknown
2. yhdV (BSU_09610): flouride channel
3. fluC (BSU_09600): flouride channel
